Bethanechol
Didelphis virginiana, Comparative Toxicogenomics Database, MeSH D018723

Interactions in context:
- [disodium (R,R)-5-(2-((2-(3-chlorophenyl)-2-hydroxyethyl)-amino)propyl)-1,3-benzodioxole-2,3-dicarboxylate binds to and results in increased activity of ADRB3 protein] which results in decreased activity of Bethanechol (PMID 12404226)
